Oxidized-Putidaredoxins (cpd27749) in ModelSEED biochemistry

formula Fe2R8S2, charge 6; SMILES *[*][Fe+3]1([*]*)[S][Fe+3]([*]*)([*]*)[S]1

Synonyms: an oxidized putidaredoxin; an oxidized putidaredoxin [iron-sulfur] cluster

MetaCyc Oxidized-Putidaredoxins

Formed in:
- O2 + 2 H+ + D-Camphor + Reduced-Putidaredoxins <=> H2O + (+)-exo-5-Hydroxycamphor + Oxidized-Putidaredoxins (rxn20737, EC 1.14.15.1)
- O2 + 2 H+ + (-)-Camphor + Reduced-Putidaredoxins <=> H2O + (-)-3-exo-hydroxycamphor + Oxidized-Putidaredoxins (rxn23341, EC 1.14.15.1)
- NAD + H+ + Reduced-Putidaredoxins <=> NADH + Oxidized-Putidaredoxins (rxn23412, EC 1.18.1.-)
- O2 + 2 H+ + D-Camphor + Reduced-Putidaredoxins <=> H2O + (+)-6-endo-hydroxycamphor + Oxidized-Putidaredoxins (rxn23584, EC 1.14.15.-)
- O2 + 2 H+ + D-Camphor + 2 Reduced-Putidaredoxins <=> H2O + (+)-exo-5-Hydroxycamphor + 2 Oxidized-Putidaredoxins (rxn40489, EC 1.14.15.1)
- O2 + 2 H+ + 2-adamantanone + 2 Reduced-Putidaredoxins <=> H2O + 5-hydroxyadamantan-2-one + 2 Oxidized-Putidaredoxins (rxn41773)
- O2 + 5 H+ + Tetrachloromethane + 6 Reduced-Putidaredoxins <=> 2 H2O + Cl- + Chloroform + 6 Oxidized-Putidaredoxins (rxn42465)
- O2 + 2 H+ + 4-oxahomoadamantan-5-one + 2 Reduced-Putidaredoxins <=> H2O + 1-hydroxy-4-oxahomoadamantan-5-one + 2 Oxidized-Putidaredoxins (rxn45215)
- O2 + 2 H+ + (-)-Camphor + 2 Reduced-Putidaredoxins <=> H2O + (-)-3-exo-hydroxycamphor + 2 Oxidized-Putidaredoxins (rxn45420)
- NAD + H+ + 2 Reduced-Putidaredoxins <=> NADH + 2 Oxidized-Putidaredoxins (rxn47755, EC 1.18.1.5)
- O2 + 2 H+ + D-Camphor + 2 Reduced-Putidaredoxins <=> H2O + (+)-6-endo-hydroxycamphor + 2 Oxidized-Putidaredoxins (rxn48455, EC 1.14.15.10)